A KEGG ortholog group

Reactions catalysed
  Precursor Z + 2 Thiocarboxy-[sulfur-carrier protein] <=> Molybdopterin + 2 Sulfur-carrier protein (R09395)

Pathways
  Folate biosynthesis (map00790)
  Metabolic pathways (map01100)
  Biosynthesis of cofactors (map01240)
  Sulfur relay system (map04122)

Modules
  Molybdenum cofactor biosynthesis, GTP => molybdenum cofactor (M00880)

Functional classification
  Enzymes > 2. Transferases > 2.8  Transferring sulfur-containing groups > 2.8.1  Sulfurtransferases > 2.8.1.12  molybdopterin synthase

Name of this ortholog: MoaE-MoaD fusion protein
KEGG ortholog K21142
Symbol: moaX
EC: 2.8.1.12

Genes in model organisms
  Mycobacterium tuberculosis H37Rv: moaX

Cross-references
  COG: COG0314 COG1977
  GO: 0030366
